Model of the putative singlet oxygen signaling events in C
SINGLET OXYGEN RESISTANT 1 links reactive electrophile signaling to singlet oxygen acclimation in Chlamydomonas reinhardtii. Beat B. Fischer, et al. Proc Natl Acad Sci U S A. 2012 May 15;109(20):E1302-E1311. PMC3356615, Fig. P1

Model of the putative singlet oxygen signaling events in C. reinhardtii. On high light exposure, singlet oxygen (1O2) production in the chloroplast increases, stimulating the oxidation of lipids (LH) to form lipid hydroperoxides (LOOH) either directly or by activating lipoxygenases (LOX). These LOOHs also convert to reactive electrophile species (RESs) like α,β-unsaturated aldehydes, which as more stable intermediates, might be involved in transmitting the signal from the chloroplast to the nucleus. As a result, activation of SOR1 might induce the expression of oxidative stress and detoxification genes, including GSTS1, involving the function of ERE in their promoters. In contrast, modification of other targets (X) by singlet oxygen might lead to the stimulated expression of more specific singlet oxygen response genes like GPXH through an alternative signaling pathway (Y).
